Type: protein
Organism: Homo sapiens

Curated causal relations that act on it:
1. adenosine (small molecule) up-regulates the activity of [this protein] by binding.
  Evidence (PMID 14662005; in vitro): Adenosine is a physiological nucleoside which acts as an autocoid and activates G protein-coupled membrane receptors, designated A1, A2A, A2B and A3.
2. adenosine (small molecule) up-regulates the activity of [this protein] by chemical activation.
  Evidence (PMID 31160049; Homo sapiens, HEK-293A cell; Ligand-GPCR dataset): Here we systematically quantified ligand-induced interactions between 148 GPCRs and all 11 unique G alpha subunit C-termini. For each receptor, we probed chimeric G alpha subunit activation via a transforming growth factor-alpha (TGF alpha) shedding response in HEK293 cells lacking endogenous Gq/11- and G12/13- signaling.   We defined positive coupling if any member of the subfamily scored LogRAi ≥ -1 and negative coupling if all of the members scored LogRAi < -1 (Figure 3A-B). ROC analysis gives AUC = 0.78 (Figure S4A) when considering high-confidence known coupling data and suggested a threshold of LogRAi ≥ -1.0 for defining true couplings.   The score associated to this interaction has a LogRAi ≥ -1.0.

Regulated entity: ADORA2A
Identifier: P29274
Protein name: Adenosine receptor A2a